Pathway figure: Proposed model of SubAB-induced apoptosis signaling pathway in HeLa cells
Paper: Identification of Subtilase Cytotoxin (SubAB) Receptors Whose Signaling, in Association with SubAB-Induced BiP Cleavage, Is Responsible for Apoptosis in HeLa Cells  . Kinnosuke Yahiro, et al. Infect Immun. 2011 Feb;79(2):617-627. PMC3028836, F8
Possible Homo sapiens genes, matched automatically to the figure's text: CSPG4, L1CAM, CASP1, CASP2, CASP4, CASP5, CASP6, CASP8, CASP9, CASP10, CASP12, CASP14, CASP3, CASP7, GDF10, HSPA5, BAK1, BAX

Caption: Proposed model of SubAB-induced apoptosis signaling pathway in HeLa cells. See text for additional details.
